# [Protein]-dehydroalanine + [Protein]-L-cysteine <=> [Protein] with lanthionine crosslink
KEGG reaction R13367

## Equation
[Protein]-dehydroalanine + [Protein]-L-cysteine <=> [Protein] with lanthionine crosslink

## Compounds
- [Protein]-L-cysteine (C02743, C4H6N2O2SR2)
- [Protein]-dehydroalanine (C21861, C4H4N2O2R2)
- [Protein] with lanthionine crosslink (C22954, C6H8N2O2SR4)

## Enzymes
- lanthipeptide synthase (EC 3.13.2.4)

## Comment
- the second step of two-step reaction (see R13365, R13366+R13367)
